Pathway figure: AhRR with the canonical and non-canonical AhR pathways
Paper: The aryl hydrocarbon receptor repressor – More than a simple feedback inhibitor of AhR signaling: Clues for its role in inflammation and cancer. Christoph F.A. Vogel, et al. Curr Opin Toxicol. 2017 Feb;2:109-119. PMC5621755, F2
Automatic matches of the figure's words to Homo sapiens gene names (unchecked): AHR, RELB, AHRR, ARNT, CCL1

Caption: Schematic illustration of the interaction of AhRR with the canonical and non-canonical AhR pathways. AhRR represses the canonical AhR pathway including the induction of CYP1A1 via competitive binding with ARNT. AhRR may protect from non-canonical AhR-mediated inflammatory responses and inflammation-dependent carcinogenesis via interaction of AhRR with RelB in complex with ARNT and/or AhR. Black double arrows indicate the interaction of AhRR with ARNT and RelB with AhR. The white double arrow indicates the interaction of ARNT with RelB. Abbreviations: Protein kinase A (PKA)
